Canto-Encalada2022-FBA of simultaneous degradation of ammonia and pollutants (BioModels BIOMD0000001061): genome-scale metabolic model of Nitrosomonas europaea
The ammonia-oxidizing bacterium Nitrosomonas europaea has been widely recognized as an important player in the nitrogen cycle as well as one of the most abundant members in microbial communities for the treatment of industrial or sewage wastewater. Its natural metabolic versatility and extraordinary ability to degrade environmental pollutants enable it to thrive under various harsh environmental conditions. This model of N. europaea (iGC535) is the most accurate metabolic model for a nitrifying organism to date, reaching an average prediction accuracy of over 90% under several growth conditions. The manually curated model can predict phenotypes under chemolithotrophic and chemolithoorganotrophic conditions while oxidating methane and wastewater pollutants.
It is the first upload of the model.

The model has 1149 reactions, 1114 metabolites and 534 genes. Metabolites by compartment: cytosol 758, periplasm 233, extracellular space 123.
The model assigns no subsystems; reactions are grouped by the KEGG pathway of their KEGG reaction, so a group may be only a fragment of its pathway.

Subsystems (reactions, genes):
- Reactions with no subsystem: 352, 173
- Transport reactions: 289, 117
- Exchange and demand reactions: 113, 0
- Purine metabolism: 44, 39
- Pyrimidine metabolism: 30, 22
- Porphyrin and chlorophyll metabolism: 23, 14
- Phenylalanine, tyrosine and tryptophan biosynthesis: 20, 20
- Glycine, serine and threonine metabolism: 20, 30
- Fatty acid biosynthesis: 19, 13
- Alanine, aspartate and glutamate metabolism: 18, 20
- Arginine and proline metabolism: 18, 17
- Cysteine and methionine metabolism: 18, 17
- Pyruvate metabolism: 16, 20
- Carbon fixation pathways in prokaryotes: 16, 18
- Aminoacyl-tRNA biosynthesis: 16, 20
- Methane metabolism: 15, 18
- Carbon fixation in photosynthetic organisms: 15, 15
- One carbon pool by folate: 14, 13
- Valine, leucine and isoleucine biosynthesis: 13, 9
- Nicotinate and nicotinamide metabolism: 12, 12
- Glyoxylate and dicarboxylate metabolism: 12, 22
- Folate biosynthesis: 11, 11
- Fatty acid degradation: 11, 7
- Riboflavin metabolism: 10, 8
- Pantothenate and CoA biosynthesis: 10, 8
- Terpenoid backbone biosynthesis: 10, 17
- Amino sugar and nucleotide sugar metabolism: 10, 10
- Glycolysis / Gluconeogenesis: 9, 10
- Biotin metabolism: 9, 6
- Lysine biosynthesis: 8, 8
- Histidine metabolism: 8, 10
- Vitamin B6 metabolism: 6, 7
- Butanoate metabolism: 6, 8
- Peptidoglycan biosynthesis: 6, 6
- Glutathione metabolism: 6, 7
- Sulfur metabolism: 5, 9
- Pentose phosphate pathway: 5, 5
- Propanoate metabolism: 4, 9
- Citrate cycle (TCA cycle): 4, 5
- Streptomycin biosynthesis: 4, 4
- Polyketide sugar unit biosynthesis: 4, 4
- Nitrogen metabolism: 4, 6
- D-Glutamine and D-glutamate metabolism: 4, 5
- Valine, leucine and isoleucine degradation: 4, 3
- Fructose and mannose metabolism: 4, 3
- Ubiquinone and other terpenoid-quinone biosynthesis: 4, 6
- Fatty acid elongation: 4, 2
- Thiamine metabolism: 3, 3
- Glucosinolate biosynthesis: 3, 1
- Tyrosine metabolism: 3, 4
- Taurine and hypotaurine metabolism: 2, 2
- D-Alanine metabolism: 2, 2
- beta-Alanine metabolism: 2, 1
- Glycerophospholipid metabolism: 2, 1
- Phenylalanine metabolism: 2, 6
- Novobiocin biosynthesis: 2, 4
- Pentose and glucuronate interconversions: 2, 2
- Inositol phosphate metabolism: 2, 3
- Starch and sucrose metabolism: 2, 2
- Benzoate degradation: 2, 2
- Glycerolipid metabolism: 2, 2
- Biosynthesis of unsaturated fatty acids: 1, 1
- Tetracycline biosynthesis: 1, 4
- Aflatoxin biosynthesis: 1, 4
- C5-Branched dibasic acid metabolism: 1, 2
- Cyanoamino acid metabolism: 1, 1
- Tropane, piperidine and pyridine alkaloid biosynthesis: 1, 4
- Selenocompound metabolism: 1, 1
- Biosynthesis of vancomycin group antibiotics: 1, 1
- Benzoxazinoid biosynthesis: 1, 2
- Isoquinoline alkaloid biosynthesis: 1, 3
- Galactose metabolism: 1, 2
- Ascorbate and aldarate metabolism: 1, 1
- Synthesis and degradation of ketone bodies: 1, 2
- Lysine degradation: 1, 2
- Tryptophan metabolism: 1, 2
- Butirosin and neomycin biosynthesis: 1, 1

Biomass reaction Nitrosomonas europaea biomass objective function (iGCxxx): 0.000202349 10-Formyltetrahydrofolate [cytosol] + 0.000202349 5-Methyltetrahydrofolate [cytosol] + 0.000253163 Acetyl-CoA [cytosol] + 0.000202349 Adenosylcobalamin [cytosol] + 0.381044 L-Alanine [cytosol] + 0.000202349 S-Adenosyl-L-methionine [cytosol] + 0.264721 L-Arginine [cytosol] + 0.148704 L-Asparagine [cytosol] + 0.218987 L-Aspartate [cytosol] + 46.7141 ATP [cytosol] + 1.81479e-06 Biotin [cytosol] + 0.00462589 Calcium [cytosol] + 0.000202349 Chorismate [cytosol] + 0.00462589 Chloride [cytosol] + 0.00242183 Cardiolipin (tetratetradecanoyl, n-C14:0) [cytosol] + 0.00731087 Cardiolipin (tetrahexadecanoyl, n-C16:0) [cytosol] + 0.0107054 Cardiolipin (tetrahexadec-9-enoyl, n-C16:1) [cytosol] + 0.000427382 Cardiolipin (tetraoctadec-11-enoyl, n-C18:1) [cytosol] + 0.000151535 Coenzyme A [cytosol] + 2.26848e-05 Co2+ [cytosol] + 0.0367349 CTP [cytosol] + 0.000629731 Copper [cytosol] + 0.0419466 L-Cysteine [cytosol] + 0.026466 DATP [cytosol] + 0.0118905 DCTP [cytosol] + 0.0118905 DGTP [cytosol] + 0.026466 DTTP [cytosol] + 0.000202349 Flavin adenine dinucleotide oxidized [cytosol] + 0.012542 Fe2+ [cytosol] + 0.177327 L-Glutamine [cytosol] + 0.246431 L-Glutamate [cytosol] + 0.29781 Glycine [cytosol] + 0.0591848 GTP [cytosol] + 42.656 H2O [cytosol] + 0.103064 L-Histidine [cytosol] + 0.263968 L-Isoleucine [cytosol] + 0.173475 Potassium [cytosol] + 0.438552 L-Leucine [cytosol] + 0.16992 L-Lysine [cytosol] + 2.81292e-05 Malonyl CoA [cytosol] + 0.100594 L-Methionine [cytosol] + 0.00770922 Magnesium [cytosol] + 0.000202349 5,10-Methylenetetrahydrofolate [cytosol] + 0.000614306 Manganese [cytosol] + 6.35176e-06 Molybdate [cytosol] + 0.00162151 Nicotinamide adenine dinucleotide [cytosol] + 4.08327e-05 Nicotinamide adenine dinucleotide - reduced [cytosol] + 0.000101628 Nicotinamide adenine dinucleotide phosphate [cytosol] + 0.000303977 Nicotinamide adenine dinucleotide phosphate - reduced [cytosol] + 0.0115647 Ammonium [cytosol] + 0.0363366 Phosphatidylethanolamine (ditetradecanoyl, n-C14:0) [cytosol] + 0.109669 Phosphatidylethanolamine (dihexadecanoyl, n-C16:0) [cytosol] + 0.16059 Phosphatidylethanolamine (dihexadec-9enoyl, n-C16:1) [cytosol] + 0.00641527 Phosphatidylethanolamine (dioctadec-11-enoyl, n-C18:1) [cytosol] + 0.00872005 Phosphatidylglycerol (ditetradecanoyl, n-C14:0) [cytosol] + 0.026319 Phosphatidylglycerol (dihexadecanoyl, n-C16:0) [cytosol] + 0.0385406 Phosphatidylglycerol (dihexadec-9-enoyl, n-C16:1) [cytosol] + 0.00153894 Phosphatidylglycerol (dioctadec-11-enoyl, n-C18:1) [cytosol] + 0.161805 L-Phenylalanine [cytosol] + 0.190096 L-Proline [cytosol] + 0.000202349 Pyridoxal 5'-phosphate [cytosol] + 0.000202349 Riboflavin [cytosol] + 0.251259 L-Serine [cytosol] + 0.00385461 Sulfate [cytosol] + 0.0140038 Glycerol teichoic acid (n=25), unlinked, D-ala (specific CL) [cytosol] + 0.000202349 5,6,7,8-Tetrahydrofolate [cytosol] + 0.000202349 Thiamine diphosphate [cytosol] + 0.226998 L-Threonine [cytosol] + 0.0560822 L-Tryptophan [cytosol] + 0.117348 L-Tyrosine [cytosol] + 4.99067e-05 Undecaprenyl diphosphate [cytosol] + 0.0396513 UTP [cytosol] + 0.276297 L-Valine [cytosol] + 0.000302162 Zinc [cytosol] + 0.00585904 Two linked disacharide tetrapeptide murein units (uncrosslinked, middle of chain) [extracellular space] + 0.00593254 Two disacharide linked murein units, tetrapeptide corsslinked tetrapeptide (A2pm->D-ala) (middle of chain) [extracellular space] + 0.000732267 Three disacharide linked murein units (tetrapeptide crosslinked tetrapeptide (A2pm->D-ala) & tetrapeptide corsslinked tetrapeptide (A2pm->D-ala)) (middle of chain) [extracellular space] => 46.666 ADP [cytosol] + 46.666 H+ [cytosol] + 46.6618 Phosphate [cytosol] + 0.286968 Diphosphate [cytosol]